Pathway figure: Graphical abstract showing the role of MEF2C in drug resistance in ovarian cancer A2780 cell lines
Paper: MEF2C induces intrinsic apoptosis and reverses cisplatin resistance in A2780 ovarian cancer cell line. Zahra Fadavi, et al. BMC Cancer. 2025;25(NA). PMC12752242, F6

Caption: Graphical abstract showing the role of MEF2C in drug resistance in ovarian cancer A2780 cell lines. MEF2C overexpression in A2780cp cell increases Nur77 expression and stimulates its movement from the nucleus to the mitochondria. In the mitochondria, Nur77 facilitates the activation of the intrinsic apoptotic pathway, leading to Cas 9 & Cas3 cleavage and subsequent cell apoptosis. This process ultimately contributes to increased cisplatin sensitivity
